Reaction: UDP-N-acetylmuramoyl-L-alanyl-gamma-D-glutamyl-N6-(L-alanyl)-L-lysyl-D-alanyl-D-alanine + tRNA = UDP-N-acetylmuramoyl-L-alanyl-D-glutamyl-L-lysyl-D-alanyl-D-alanine + L-Alanyl-tRNA
Not balanced or not checked.

The same reaction in each source database:
- ModelSEED: UDP-N-acetylmuramoyl-L-alanyl-D-glutamyl-L-lysyl-D-alanyl-D-alanine + L-Alanyl-tRNA = H+ + UDP-N-acetylmuramoyl-L-alanyl-D-glutamyl-N6-(L-alanyl)-L-lysyl-D- alanyl-D-alanine + tRNA

Names: L-alanyl-tRNA:UDP-N-acetylmuramoyl-L-alanyl-D-glutamyl-L-lysyl-D-alanyl-D-alanine N6-alanyltransferase; R04613; UDP-N-acetylmuramoylpentapeptide-lysine N(6)-alanyltransferase
EC numbers: 2.3.2.10 (UDP-N-acetylmuramoylpentapeptide-lysine N(6)-alanyltransferase)
Source identifiers: ModelSEED rxn06745
MetaNetX MNXR151615
